Curated chemical-gene interactions, Comparative Toxicogenomics Database
Organism: Rattus norvegicus

The compound results in increased expression of mRNA:
- Htr2a, Htr3a (PMID 21735137)

The compound results in decreased expression of mRNA:
- Htr7 (PMID 21735137)

Interactions in context:
- the compound inhibits the reaction [1-(3-chlorophenyl)biguanide results in decreased expression of HTR3A mRNA] (PMID 21735137)

Effects on cell and tissue processes:
- the compound inhibits the reaction [1-(3-chlorophenyl)biguanide results in decreased associative learning] (PMID 21735137)
- the compound results in increased associative learning (PMID 21735137)
- the compound affects neurotransmitter biosynthetic process, in Hippocampus (PMID 21735137)
- [the compound affects neurotransmitter biosynthetic process] which results in decreased abundance of Dopamine, in Hippocampus (PMID 21735137)
- [the compound affects neurotransmitter biosynthetic process] which results in increased abundance of Acetylcholine, in Hippocampus (PMID 21735137)
- [the compound affects neurotransmitter biosynthetic process] which results in increased abundance of gamma-Aminobutyric Acid, in Hippocampus (PMID 21735137)
- [the compound affects neurotransmitter biosynthetic process] which results in increased abundance of Glutamic Acid, in Hippocampus (PMID 21735137)
- [the compound affects neurotransmitter biosynthetic process] which results in increased abundance of Serotonin, in Hippocampus (PMID 21735137)
- the compound inhibits the reaction [[1-(3-chlorophenyl)biguanide affects neurotransmitter biosynthetic process] which results in decreased abundance of Dopamine], in Hippocampus (PMID 21735137)
- the compound inhibits the reaction [[1-(3-chlorophenyl)biguanide affects neurotransmitter biosynthetic process] which results in decreased abundance of Serotonin], in Hippocampus (PMID 21735137)

Compound: BESEB CDRI-08 (MeSH C569478)
